an inositol phosphomannosyl-alpha-1->6-inositol-1-phospho-N-acyl-4R-hydroxysphinganine + H2O = alpha-D-mannosyl-di-(inositol-1-phosphate) + an N-acyl-(4R)-4-hydroxysphinganine + H(+)
Rhea reaction RHEA:66316

Left side:
- an inositol phosphomannosyl-alpha-1->6-inositol-1-phospho-N-acyl-4R-hydroxysphinganine [Ins-1-P-Man-α-1→6-Ins-1-P-Cer(t18:0)(2−)]: CHEBI:166918; formula C37H68NO25P2R, charge -2; SMILES *C(=O)N[C@@H](COP(=O)([O-])O[C@@H]1[C@H](O)[C@H](O)[C@@H](O)[C@H](O)[C@H]1O[C@H]1O[C@H](COP(=O)([O-])O[C@@H]2[C@H](O)[C@H](O)[C@@H](O)[C@H](O)[C@H]2O)[C@@H](O)[C@H](O)[C@@H]1O)[C@H](O)[C@H](O)CCCCCCCCCCCCCC
- H2O [water]: CHEBI:15377; formula H2O, charge 0; SMILES O
Right side:
- alpha-D-mannosyl-di-(inositol-1-phosphate) [α-D-mannose-(1D-myo-inositol 1-phosphate)2(3−)]: CHEBI:167052; formula C18H31O22P2, charge -3; SMILES O=P([O-])([O-])O[C@@H]1[C@H](O)[C@H](O)[C@@H](O)[C@H](O)[C@H]1O[C@H]1O[C@H](COP(=O)([O-])O[C@@H]2[C@H](O)[C@H](O)[C@@H](O)[C@H](O)[C@H]2O)[C@@H](O)[C@H](O)[C@@H]1O
- an N-acyl-(4R)-4-hydroxysphinganine [N-acylphytosphingosine]: CHEBI:31998; formula C19H38NO4R, charge 0; SMILES *C(=O)N[C@@H](CO)[C@H](O)[C@H](O)CCCCCCCCCCCCCC
- H(+) [hydron]: CHEBI:15378; formula H, charge 1; SMILES [H+]
Reaction SMILES (left to right): *C(=O)N[C@@H](COP(=O)([O-])O[C@@H]1[C@H](O)[C@H](O)[C@@H](O)[C@H](O)[C@H]1O[C@H]1O[C@H](COP(=O)([O-])O[C@@H]2[C@H](O)[C@H](O)[C@@H](O)[C@H](O)[C@H]2O)[C@@H](O)[C@H](O)[C@@H]1O)[C@H](O)[C@H](O)CCCCCCCCCCCCCC.[H]O[H]>>O=P([O-])([O-])O[C@@H]1[C@H](O)[C@H](O)[C@@H](O)[C@H](O)[C@H]1O[C@H]1O[C@H](COP(=O)([O-])O[C@@H]2[C@H](O)[C@H](O)[C@@H](O)[C@H](O)[C@H]2O)[C@@H](O)[C@H](O)[C@@H]1O.*C(=O)N[C@@H](CO)[C@H](O)[C@H](O)CCCCCCCCCCCCCC.[H+]
Status: approved, chemically balanced.
Specific form of: an inositol phosphomannosylinositol-1-phospho-N-acyl-(4R)-4-hydroxysphinganine + H2O = mannosyldiinositol-1-phosphate + an N-acyl-(4R)-4-hydroxysphinganine + H(+) (RHEA:55700)

Literature: PMID:11006294
